Automatic matches of the figure's words to Homo sapiens gene names (unchecked): CAT, ELL, CD19, SORD, TRAF2, MAG, NEB, AIP, ITCH, TSC2, PAF1, BAD, AN, BRCA1, RBL2, C2, EMB, MMP14, NOD2, SELE, STAR

Caption: KEGG pathway enrichment map. (a) TNF signaling pathway, (b) PI3K/Akt signaling pathway, (c) IL‐17 signaling pathway. Red rectangles represent key targets
Paper: Exploration of molecular targets and mechanisms of Chinese medicinal formula Acacia Catechu ‐Scutellariae Radix in the treatment of COVID‐19 by a systems pharmacology strategy. Tian Feng, et al. Phytother Res. 2022 Jul 20 :10.1002/ptr.7554. PMC9349561, F5
Pathway figure: Exploration of molecular targets and mechanisms of Chinese medicinal formula Acacia Catechu ‐Scutellariae Radix in the treatment of COVID‐19 by a systems pharmacology strategy
